MNXR159091: Glucuronidated bile acid excretion (LCA-24G)

Reaction: Lithocholic acid-24glucuronide, CDCA-24G (MNXM1093267) [side 1] + H(+) (MNXM1) [side 2] + ADP (MNXM40333) [side 2] + phosphate (MNXM9) [side 2] = Lithocholic acid-24glucuronide, CDCA-24G (MNXM1093267) [side 2] + ATP (MNXM3) [side 2] + H2O (WATER) [side 2]
Mass and charge balanced. Transport between compartments.
Compounds:
- Lithocholic acid-24glucuronide, CDCA-24G (MNXM1093267; biggM:lca24g)
- H(+) (MNXM1; mnx:PROTON), H, charge 1, SMILES [H+]
- ADP (MNXM40333; chebi:456216), C10H12N5O10P2, charge -3, SMILES NC1=NC=NC2=C1N=CN2[C@@H]1O[C@H](COP(=O)([O-])OP(=O)([O-])[O-])[C@@H](O)[C@H]1O
- phosphate (MNXM9; chebi:43474), HO4P, charge -2, SMILES [H]OP(=O)([O-])[O-]
- ATP (MNXM3; chebi:30616), C10H12N5O13P3, charge -4, SMILES NC1=NC=NC2=C1N=CN2[C@@H]1O[C@H](COP(=O)([O-])OP(=O)([O-])OP(=O)([O-])[O-])[C@@H](O)[C@H]1O
- H2O (WATER; mnx:WATER), H2O, charge 0, SMILES [H]O[H]

The same reaction in each source database:
- BiGG LCA24Gte (Glucuronidated bile acid excretion (LCA-24G)): ADP C10H12N5O10P2 [cytosol] + H+ [cytosol] + Phosphate [cytosol] + Lithocholic acid-24glucuronide, CDCA-24G [extracellular] = ATP C10H12N5O13P3 [cytosol] + H2O H2O [cytosol] + Lithocholic acid-24glucuronide, CDCA-24G [cytosol]
